One subsystem of Corynebacterium tuberculostearicum strain DSM 44922 (BioModels MODEL2407310001), a genome-scale metabolic model of Corynebacterium tuberculostearicum: 5 reactions and 6 genes.
The model assigns no subsystems; reactions are grouped by the KEGG pathway of their KEGG reaction, so a group may be only a fragment of its pathway.

reaction | equation | compartment | EC | gene rule | PMID
Alcohol dehydrogenase  glycerol  NADP | D-Glyceraldehyde + H+ + NADPH <=> Glycerol + NADP+ | cytosol | 1.1.1.2, 1.1.1.21, 1.1.1.372, 1.1.1.72 | WP_040425022.1 | -
Glycerol kinase | ATP + Glycerol => ADP + Glycerol 3-phosphate + H+ | cytosol | 2.7.1.30 | I6I74_RS04500 [WP_179387099_1] | -
Glycerol-3-phosphatase | Glycerol 3-phosphate + H2O => Glycerol + Phosphate | cytosol | 3.1.3.2, 3.1.3.21 | WP_005324369.1 or WP_005329477.1 | -
Dihydroxyacetone kinase | ATP + Dihydroxyacetone => ADP + Dihydroxyacetone phosphate + H+ | cytosol | 2.7.1.29 | WP_179387199.1 | -
Glycerate kinase | ATP + (R)-Glycerate => 3-Phospho-D-glycerate + ADP + H+ | cytosol | 2.7.1.31 | WP_179386676.1 | -

Genes: WP_040425022.1, WP_179387199.1, WP_005324369.1, WP_005329477.1, WP_179386676.1, I6I74_RS04500

Subsystem: Glycerolipid metabolism